Two_Clusters_200nm_channels_sim-6 (Virtual Cell model, repository ChrisAlexNorman/SynaSim)

cloned from 'Two Clusters Master' owned by user cnorman
cloned from 'Model 2 - two clusters' owned by user Mendonca_et_al_2022
cloned from 'Model 2 - two clusters' owned by user SnFr_project1
cloned from 'Nat_Comm_project' owned by user virtual_synapse
cloned from 'CaM_project_11' owned by user yuliatimka_1_001
cloned from 'CaM_project_7' owned by user Volynski_1_001
cloned from 'CaM_project_6' owned by user yuliatimka_1_001
cloned from 'PCD_004_Gauss_pump1' owned by user Volynski_1_001
cloned from 'PCD_003_NL_pump1' owned by user yuliatimka_1_001
cloned from 'PCD_003_NL_pump1' owned by user Volynski_1_001
cloned from 'PCD_001' owned by user Volynski
cloned from '!Test model 1' owned by user yuliatimka

Compartments: extracellular; cytosol; Membrane

Species
- CaNrCaNrCaCrCaCr [cytosol]: initial (5.41E-9 * CaM1_initial)
- CaEnB2 [cytosol]: initial 16.551
- CaNrCaNrCaCtCr [cytosol]: initial (5.63E-8 * CaM1_initial)
- ATPCa [cytosol]: initial 0.014
- CaEnB1 [cytosol]: initial 10.304
- EnB2 [cytosol]: initial 78.449
- NtNtCtCt [cytosol]: initial (0.996 * CaM1_initial)
- CaNtNrCtCt [cytosol]: initial (4.79E-4 * CaM1_initial)
- NtNtCaCtCr [cytosol]: initial (0.00322 * CaM1_initial)
- pump [Membrane]: initial (z < 0.415)
- NtNtCaCrCaCr [cytosol]: initial (3.09E-4 * CaM1_initial)
- ATP [cytosol]: initial 57.986
- Ca [cytosol]: initial 0.05
- CaNrCaNrCtCt [cytosol]: initial (1.74E-5 * CaM1_initial)
- CaNtNrCaCrCaCr [cytosol]: initial (1.49E-7 * CaM1_initial)
- CaNtNrCaCtCr [cytosol]: initial (1.55E-6 * CaM1_initial)
- EnB1 [cytosol]: initial 84.696
- Ca_extracellular [extracellular]: initial 0
- ntntctct [cytosol]: initial ((0.996 * (((x ^ 2.0) + (y ^ 2.0) + (z ^ 2.0)) >= 0.0841) * (z < 0.245) * mem1 * CaM2_initial) + (0.996 * (z >= 0.245) * mem2 * CaM2_initial))
- Cantnrctct [cytosol]: initial ((4.79E-4 * (((x ^ 2.0) + (y ^ 2.0) + (z ^ 2.0)) >= 0.0841) * (z < 0.245) * mem1 * CaM2_initial) + (4.79E-4 * (z >= 0.245) * mem2 * CaM2_initial))
- ntntCactcr [cytosol]: initial ((0.00322 * (((x ^ 2.0) + (y ^ 2.0) + (z ^ 2.0)) >= 0.0841) * (z < 0.245) * mem1 * CaM2_initial) + (0.00322 * (z >= 0.245) * mem2 * CaM2_initial))
- CanrCanrctct [cytosol]: initial ((1.74E-5 * (((x ^ 2.0) + (y ^ 2.0) + (z ^ 2.0)) >= 0.0841) * (z < 0.245) * mem1 * CaM2_initial) + (1.74E-5 * (z >= 0.245) * mem2 * CaM2_initial))
- CantnrCactcr [cytosol]: initial ((1.55E-6 * (((x ^ 2.0) + (y ^ 2.0) + (z ^ 2.0)) >= 0.0841) * (z < 0.245) * mem1 * CaM2_initial) + (1.55E-6 * (z >= 0.245) * mem2 * CaM2_initial))
- ntntCacrCacr [cytosol]: initial ((3.09E-4 * (((x ^ 2.0) + (y ^ 2.0) + (z ^ 2.0)) >= 0.0841) * (z < 0.245) * mem1 * CaM2_initial) + (3.09E-4 * (z >= 0.245) * mem2 * CaM2_initial))
- CanrCanrCactcr [cytosol]: initial ((5.63E-8 * (((x ^ 2.0) + (y ^ 2.0) + (z ^ 2.0)) >= 0.0841) * (z < 0.245) * mem1 * CaM2_initial) + (5.63E-8 * (z >= 0.245) * mem2 * CaM2_initial))
- CantnrCacrCacr [cytosol]: initial ((1.49E-7 * (((x ^ 2.0) + (y ^ 2.0) + (z ^ 2.0)) >= 0.0841) * (z < 0.245) * mem1 * CaM2_initial) + (1.49E-7 * (z >= 0.245) * mem2 * CaM2_initial))
- CanrCanrCacrCacr [cytosol]: initial ((5.41E-9 * (((x ^ 2.0) + (y ^ 2.0) + (z ^ 2.0)) >= 0.0841) * (z < 0.245) * mem1 * CaM2_initial) + (5.41E-9 * mem2 * CaM2_initial * (z >= 0.245)))
- CaChC1PQ1_Membrane [Membrane]: initial ((x >= (xC1PQ1 - (0.5 * dC1PQ1))) * (x <= (xC1PQ1 + (0.5 * dC1PQ1))) * (y >= (yC1PQ1 - (0.5 * dC1PQ1))) * (y <= (yC1PQ1 + (0.5 * dC1PQ1))) * (z >= 0.42))
- CaChC1PQ2_Membrane [Membrane]: initial ((x >= (xC1PQ2 - (0.5 * dC1PQ2))) * (x <= (xC1PQ2 + (0.5 * dC1PQ2))) * (y >= (yC1PQ2 - (0.5 * dC1PQ2))) * (y <= (yC1PQ2 + (0.5 * dC1PQ2))) * (z >= 0.42))
- CaChC1PQ3_Membrane [Membrane]: initial ((x >= (xC1PQ3 - (0.5 * dC1PQ3))) * (x <= (xC1PQ3 + (0.5 * dC1PQ3))) * (y >= (yC1PQ3 - (0.5 * dC1PQ3))) * (y <= (yC1PQ3 + (0.5 * dC1PQ3))) * (z >= 0.42))
- CaChC1PQ4_Membrane [Membrane]: initial ((x >= (xC1PQ4 - (0.5 * dC1PQ4))) * (x <= (xC1PQ4 + (0.5 * dC1PQ4))) * (y >= (yC1PQ4 - (0.5 * dC1PQ4))) * (y <= (yC1PQ4 + (0.5 * dC1PQ4))) * (z >= 0.42))
- CaChC1PQ6_Membrane [Membrane]: initial ((x >= (xC1PQ6 - (0.5 * dC1PQ6))) * (x <= (xC1PQ6 + (0.5 * dC1PQ6))) * (y >= (yC1PQ6 - (0.5 * dC1PQ6))) * (y <= (yC1PQ6 + (0.5 * dC1PQ6))) * (z >= 0.42))
- CaChC1PQ5_Membrane [Membrane]: initial ((x >= (xC1PQ5 - (0.5 * dC1PQ5))) * (x <= (xC1PQ5 + (0.5 * dC1PQ5))) * (y >= (yC1PQ5 - (0.5 * dC1PQ5))) * (y <= (yC1PQ5 + (0.5 * dC1PQ5))) * (z >= 0.42))
- CaChC1PQ7_Membrane [Membrane]: initial ((x >= (xC1PQ7 - (0.5 * dC1PQ7))) * (x <= (xC1PQ7 + (0.5 * dC1PQ7))) * (y >= (yC1PQ7 - (0.5 * dC1PQ7))) * (y <= (yC1PQ7 + (0.5 * dC1PQ7))) * (z >= 0.42))
- CaChC1N1_Membrane [Membrane]: initial ((x >= (xC1N1 - (0.5 * dC1N1))) * (x <= (xC1N1 + (0.5 * dC1N1))) * (y >= (yC1N1 - (0.5 * dC1N1))) * (y <= (yC1N1 + (0.5 * dC1N1))) * (z >= 0.42))
- CaChC1N5_Membrane [Membrane]: initial ((x >= (xC1N5 - (0.5 * dC1N5))) * (x <= (xC1N5 + (0.5 * dC1N5))) * (y >= (yC1N5 - (0.5 * dC1N5))) * (y <= (yC1N5 + (0.5 * dC1N5))) * (z >= 0.42))
- CaChC1R1_Membrane [Membrane]: initial ((x >= (xC1R1 - (0.5 * dC1R1))) * (x <= (xC1R1 + (0.5 * dC1R1))) * (y >= (yC1R1 - (0.5 * dC1R1))) * (y <= (yC1R1 + (0.5 * dC1R1))) * (z >= 0.42))
- CaChC1N2_Membrane [Membrane]: initial ((x >= (xC1N2 - (0.5 * dC1N2))) * (x <= (xC1N2 + (0.5 * dC1N2))) * (y >= (yC1N2 - (0.5 * dC1N2))) * (y <= (yC1N2 + (0.5 * dC1N2))) * (z >= 0.42))
- CaChC1N8_Membrane [Membrane]: initial ((x >= (xC1N8 - (0.5 * dC1N8))) * (x <= (xC1N8 + (0.5 * dC1N8))) * (y >= (yC1N8 - (0.5 * dC1N8))) * (y <= (yC1N8 + (0.5 * dC1N8))) * (z >= 0.42))
- CaChC1N7_Membrane [Membrane]: initial ((x >= (xC1N7 - (0.5 * dC1N7))) * (x <= (xC1N7 + (0.5 * dC1N7))) * (y >= (yC1N7 - (0.5 * dC1N7))) * (y <= (yC1N7 + (0.5 * dC1N7))) * (z >= 0.42))
- CaChC1N4_Membrane [Membrane]: initial ((x >= (xC1N4 - (0.5 * dC1N4))) * (x <= (xC1N4 + (0.5 * dC1N4))) * (y >= (yC1N4 - (0.5 * dC1N4))) * (y <= (yC1N4 + (0.5 * dC1N4))) * (z >= 0.42))
- CaChC1N6_Membrane [Membrane]: initial ((x >= (xC1N6 - (0.5 * dC1N6))) * (x <= (xC1N6 + (0.5 * dC1N6))) * (y >= (yC1N6 - (0.5 * dC1N6))) * (y <= (yC1N6 + (0.5 * dC1N6))) * (z >= 0.42))
- CaChC1N3_Membrane [Membrane]: initial ((x >= (xC1N3 - (0.5 * dC1N3))) * (x <= (xC1N3 + (0.5 * dC1N3))) * (y >= (yC1N3 - (0.5 * dC1N3))) * (y <= (yC1N3 + (0.5 * dC1N3))) * (z >= 0.42))
- CaChC2N3_Membrane [Membrane]: initial ((x >= (xC2N3 - (0.5 * dC2N3))) * (x <= (xC2N3 + (0.5 * dC2N3))) * (y >= (yC2N3 - (0.5 * dC2N3))) * (y <= (yC2N3 + (0.5 * dC2N3))) * (z >= 0.42))
- CaChC2N1_Membrane [Membrane]: initial ((x >= (xC2N1 - (0.5 * dC2N1))) * (x <= (xC2N1 + (0.5 * dC2N1))) * (y >= (yC2N1 - (0.5 * dC2N1))) * (y <= (yC2N1 + (0.5 * dC2N1))) * (z >= 0.42))
- CaChC2N8_Membrane [Membrane]: initial ((x >= (xC2N8 - (0.5 * dC2N8))) * (x <= (xC2N8 + (0.5 * dC2N8))) * (y >= (yC2N8 - (0.5 * dC2N8))) * (y <= (yC2N8 + (0.5 * dC2N8))) * (z >= 0.42))
- CaChC2N7_Membrane [Membrane]: initial ((x >= (xC2N7 - (0.5 * dC2N7))) * (x <= (xC2N7 + (0.5 * dC2N7))) * (y >= (yC2N7 - (0.5 * dC2N7))) * (y <= (yC2N7 + (0.5 * dC2N7))) * (z >= 0.42))
- CaChC2N4_Membrane [Membrane]: initial ((x >= (xC2N4 - (0.5 * dC2N4))) * (x <= (xC2N4 + (0.5 * dC2N4))) * (y >= (yC2N4 - (0.5 * dC2N4))) * (y <= (yC2N4 + (0.5 * dC2N4))) * (z >= 0.42))
- CaChC2PQ7_Membrane [Membrane]: initial ((x >= (xC2PQ7 - (0.5 * dC2PQ7))) * (x <= (xC2PQ7 + (0.5 * dC2PQ7))) * (y >= (yC2PQ7 - (0.5 * dC2PQ7))) * (y <= (yC2PQ7 + (0.5 * dC2PQ7))) * (z >= 0.42))
- CaChC2N5_Membrane [Membrane]: initial ((x >= (xC2N5 - (0.5 * dC2N5))) * (x <= (xC2N5 + (0.5 * dC2N5))) * (y >= (yC2N5 - (0.5 * dC2N5))) * (y <= (yC2N5 + (0.5 * dC2N5))) * (z >= 0.42))
- CaChC2PQ5_Membrane [Membrane]: initial ((x >= (xC2PQ5 - (0.5 * dC2PQ5))) * (x <= (xC2PQ5 + (0.5 * dC2PQ5))) * (y >= (yC2PQ5 - (0.5 * dC2PQ5))) * (y <= (yC2PQ5 + (0.5 * dC2PQ5))) * (z >= 0.42))
- CaChC2N2_Membrane [Membrane]: initial ((x >= (xC2N2 - (0.5 * dC2N2))) * (x <= (xC2N2 + (0.5 * dC2N2))) * (y >= (yC2N2 - (0.5 * dC2N2))) * (y <= (yC2N2 + (0.5 * dC2N2))) * (z >= 0.42))
- CaChC2PQ2_Membrane [Membrane]: initial ((x >= (xC2PQ2 - (0.5 * dC2PQ2))) * (x <= (xC2PQ2 + (0.5 * dC2PQ2))) * (y >= (yC2PQ2 - (0.5 * dC2PQ2))) * (y <= (yC2PQ2 + (0.5 * dC2PQ2))) * (z >= 0.42))
- CaChC2PQ3_Membrane [Membrane]: initial ((x >= (xC2PQ3 - (0.5 * dC2PQ3))) * (x <= (xC2PQ3 + (0.5 * dC2PQ3))) * (y >= (yC2PQ3 - (0.5 * dC2PQ3))) * (y <= (yC2PQ3 + (0.5 * dC2PQ3))) * (z >= 0.42))
- CaChC2PQ1_Membrane [Membrane]: initial ((x >= (xC2PQ1 - (0.5 * dC2PQ1))) * (x <= (xC2PQ1 + (0.5 * dC2PQ1))) * (y >= (yC2PQ1 - (0.5 * dC2PQ1))) * (y <= (yC2PQ1 + (0.5 * dC2PQ1))) * (z >= 0.42))
- CaChC2PQ4_Membrane [Membrane]: initial ((x >= (xC2PQ4 - (0.5 * dC2PQ4))) * (x <= (xC2PQ4 + (0.5 * dC2PQ4))) * (y >= (yC2PQ4 - (0.5 * dC2PQ4))) * (y <= (yC2PQ4 + (0.5 * dC2PQ4))) * (z >= 0.42))
- CaChC2R1_Membrane [Membrane]: initial ((x >= (xC2R1 - (0.5 * dC2R1))) * (x <= (xC2R1 + (0.5 * dC2R1))) * (y >= (yC2R1 - (0.5 * dC2R1))) * (y <= (yC2R1 + (0.5 * dC2R1))) * (z >= 0.42))
- CaChC2PQ6_Membrane [Membrane]: initial ((x >= (xC2PQ6 - (0.5 * dC2PQ6))) * (x <= (xC2PQ6 + (0.5 * dC2PQ6))) * (y >= (yC2PQ6 - (0.5 * dC2PQ6))) * (y <= (yC2PQ6 + (0.5 * dC2PQ6))) * (z >= 0.42))
- CaChC2N6_Membrane [Membrane]: initial ((x >= (xC2N6 - (0.5 * dC2N6))) * (x <= (xC2N6 + (0.5 * dC2N6))) * (y >= (yC2N6 - (0.5 * dC2N6))) * (y <= (yC2N6 + (0.5 * dC2N6))) * (z >= 0.42))

Reactions
1. EnB2 reaction: EnB2 [cytosol] + Ca [cytosol] <=> CaEnB2 [cytosol]
   rate = (((Kf * EnB2) * Ca) - (Kr * CaEnB2))
   with Kf = 11 s-1.uM-1, Kr = 2.607 s-1
   in cytosol
2. (ddd): CaNtNrCaCtCr [cytosol] + Ca [cytosol] <=> CaNtNrCaCrCaCr [cytosol]
   rate = (((Kf * CaNtNrCaCtCr) * Ca) - (Kr * CaNtNrCaCrCaCr))
   with Kf = 25 s-1.uM-1, Kr = 13 s-1
   in cytosol
3. (aaa): NtNtCaCrCaCr [cytosol] + Ca [cytosol] <=> CaNtNrCaCrCaCr [cytosol]
   rate = (((Kf * NtNtCaCrCaCr) * Ca) - (Kr * CaNtNrCaCrCaCr))
   with Kf = 1540 s-1.uM-1, Kr = 160000 s-1
   in cytosol
4. (bb): CaNtNrCtCt [cytosol] + Ca [cytosol] <=> CaNrCaNrCtCt [cytosol]
   rate = (((Kf * CaNtNrCtCt) * Ca) - (Kr * CaNrCaNrCtCt))
   with Kf = 32000 s-1.uM-1, Kr = 44000 s-1
   in cytosol
5. (dd): NtNtCaCtCr [cytosol] + Ca [cytosol] <=> NtNtCaCrCaCr [cytosol]
   rate = (((Kf * NtNtCaCtCr) * Ca) - (Kr * NtNtCaCrCaCr))
   with Kf = 25 s-1.uM-1, Kr = 13 s-1
   in cytosol
6. (bbb): CaNtNrCaCtCr [cytosol] + Ca [cytosol] <=> CaNrCaNrCaCtCr [cytosol]
   rate = (((Kf * CaNtNrCaCtCr) * Ca) - (Kr * CaNrCaNrCaCtCr))
   with Kf = 32000 s-1.uM-1, Kr = 44000 s-1
   in cytosol
7. (dddd): Ca [cytosol] + CaNrCaNrCaCtCr [cytosol] <=> CaNrCaNrCaCrCaCr [cytosol]
   rate = (((Kf * Ca) * CaNrCaNrCaCtCr) - (Kr * CaNrCaNrCaCrCaCr))
   with Kf = 25 s-1.uM-1, Kr = 13 s-1
   in cytosol
8. (A): ntntctct [cytosol] + Ca [cytosol] <=> Cantnrctct [cytosol]
   rate = (((Kf * ntntctct) * Ca) - (Kr * Cantnrctct))
   with Kf = 1540 s-1.uM-1, Kr = 160000 s-1
   in cytosol
9. (cc): Ca [cytosol] + CaNtNrCtCt [cytosol] <=> CaNtNrCaCtCr [cytosol]
   rate = (((Kf * Ca) * CaNtNrCtCt) - (Kr * CaNtNrCaCtCr))
   with Kf = 168 s-1.uM-1, Kr = 2600 s-1
   in cytosol
10. (a): NtNtCtCt [cytosol] + Ca [cytosol] <=> CaNtNrCtCt [cytosol]
   rate = (((Kf * NtNtCtCt) * Ca) - (Kr * CaNtNrCtCt))
   with Kf = 1540 s-1.uM-1, Kr = 160000 s-1
   in cytosol
11. (C): ntntctct [cytosol] + Ca [cytosol] <=> ntntCactcr [cytosol]
   rate = (((Kf * ntntctct) * Ca) - (Kr * ntntCactcr))
   with Kf = 168 s-1.uM-1, Kr = 2600 s-1
   in cytosol
12. (CCC): CanrCanrctct [cytosol] + Ca [cytosol] <=> CanrCanrCactcr [cytosol]
   rate = (((Kf * CanrCanrctct) * Ca) - (Kr * CanrCanrCactcr))
   with Kf = 168 s-1.uM-1, Kr = 2600 s-1
   in cytosol
13. (BB): Ca [cytosol] + Cantnrctct [cytosol] <=> CanrCanrctct [cytosol]
   rate = (((Kf * Ca) * Cantnrctct) - (Kr * CanrCanrctct))
   with Kf = 32000 s-1.uM-1, Kr = 44000 s-1
   in cytosol
14. (CC): Ca [cytosol] + Cantnrctct [cytosol] <=> CantnrCactcr [cytosol]
   rate = (((Kf * Ca) * Cantnrctct) - (Kr * CantnrCactcr))
   with Kf = 168 s-1.uM-1, Kr = 2600 s-1
   in cytosol
15. (BBB): CantnrCactcr [cytosol] + Ca [cytosol] <=> CanrCanrCactcr [cytosol]
   rate = (((Kf * CantnrCactcr) * Ca) - (Kr * CanrCanrCactcr))
   with Kf = 32000 s-1.uM-1, Kr = 44000 s-1
   in cytosol
16. (DDD): CantnrCactcr [cytosol] + Ca [cytosol] <=> CantnrCacrCacr [cytosol]
   rate = (((Kf * CantnrCactcr) * Ca) - (Kr * CantnrCacrCacr))
   with Kf = 25 s-1.uM-1, Kr = 13 s-1
   in cytosol
17. (AAA): ntntCacrCacr [cytosol] + Ca [cytosol] <=> CantnrCacrCacr [cytosol]
   rate = (((Kf * ntntCacrCacr) * Ca) - (Kr * CantnrCacrCacr))
   with Kf = 1540 s-1.uM-1, Kr = 160000 s-1
   in cytosol
18. (BBBB): CantnrCacrCacr [cytosol] + Ca [cytosol] <=> CanrCanrCacrCacr [cytosol]
   rate = (((Kf * CantnrCacrCacr) * Ca) - (Kr * CanrCanrCacrCacr))
   with Kf = 32000 s-1.uM-1, Kr = 44000 s-1
   in cytosol
19. r2: ntntCacrCacr [cytosol] <=> NtNtCaCrCaCr [cytosol]
   rate = ((Kf * ntntCacrCacr) - (Kr * NtNtCaCrCaCr))
   with Kf = 1e+06 s-1, Kr = 0 s-1
   in cytosol
20. (ccc): Ca [cytosol] + CaNrCaNrCtCt [cytosol] <=> CaNrCaNrCaCtCr [cytosol]
   rate = (((Kf * Ca) * CaNrCaNrCtCt) - (Kr * CaNrCaNrCaCtCr))
   with Kf = 168 s-1.uM-1, Kr = 2600 s-1
   in cytosol
21. EnB1 reaction: EnB1 [cytosol] + Ca [cytosol] <=> CaEnB1 [cytosol]
   rate = (((Kf * EnB1) * Ca) - (Kr * CaEnB1))
   with Kf = 87 s-1.uM-1, Kr = 35.757 s-1
   in cytosol
22. (bbbb): Ca [cytosol] + CaNtNrCaCrCaCr [cytosol] <=> CaNrCaNrCaCrCaCr [cytosol]
   rate = (((Kf * Ca) * CaNtNrCaCrCaCr) - (Kr * CaNrCaNrCaCrCaCr))
   with Kf = 32000 s-1.uM-1, Kr = 44000 s-1
   in cytosol
23. (c): NtNtCtCt [cytosol] + Ca [cytosol] <=> NtNtCaCtCr [cytosol]
   rate = (((Kf * NtNtCtCt) * Ca) - (Kr * NtNtCaCtCr))
   with Kf = 168 s-1.uM-1, Kr = 2600 s-1
   in cytosol
24. (aa): NtNtCaCtCr [cytosol] + Ca [cytosol] <=> CaNtNrCaCtCr [cytosol]
   rate = (((Kf * NtNtCaCtCr) * Ca) - (Kr * CaNtNrCaCtCr))
   with Kf = 1540 s-1.uM-1, Kr = 160000 s-1
   in cytosol
25. (AA): ntntCactcr [cytosol] + Ca [cytosol] <=> CantnrCactcr [cytosol]
   rate = (((Kf * ntntCactcr) * Ca) - (Kr * CantnrCactcr))
   with Kf = 1540 s-1.uM-1, Kr = 160000 s-1
   in cytosol
26. (DD): ntntCactcr [cytosol] + Ca [cytosol] <=> ntntCacrCacr [cytosol]
   rate = (((Kf * ntntCactcr) * Ca) - (Kr * ntntCacrCacr))
   with Kf = 25 s-1.uM-1, Kr = 13 s-1
   in cytosol
27. r0: CanrCanrCacrCacr [cytosol] <=> CaNrCaNrCaCrCaCr [cytosol]
   rate = ((Kf * CanrCanrCacrCacr) - (Kr * CaNrCaNrCaCrCaCr))
   with Kf = 1e+06 s-1, Kr = 0 s-1
   in cytosol
28. r1: CantnrCacrCacr [cytosol] <=> CaNtNrCaCrCaCr [cytosol]
   rate = ((Kf * CantnrCacrCacr) - (Kr * CaNtNrCaCrCaCr))
   with Kf = 1e+06 s-1, Kr = 0 s-1
   in cytosol
29. Ca to ATP binding: Ca [cytosol] + ATP [cytosol] <=> ATPCa [cytosol]
   rate = (((Kf * Ca) * ATP) - (Kr * ATPCa))
   with Kf = 500 s-1.uM-1, Kr = 100000 s-1
   in cytosol
30. (DDDD): CanrCanrCactcr [cytosol] + Ca [cytosol] <=> CanrCanrCacrCacr [cytosol]
   rate = (((Kf * CanrCanrCactcr) * Ca) - (Kr * CanrCanrCacrCacr))
   with Kf = 25 s-1.uM-1, Kr = 13 s-1
   in cytosol
31. Membrane Extrusion pump: Ca_extracellular [extracellular] <=> Ca [cytosol]
   modifier: pump [Membrane] (raises the rate)
   rate = - (pump * beta * krem * (Ca - Ca_rest) / adjust)
   with Ca_rest = 0.05 uM
   in Membrane
32. Cluster1_PQ1: Ca_extracellular [extracellular] <=> Ca [cytosol]
   modifier: CaChC1PQ1_Membrane [Membrane]
   rate = CaChC1PQ1_Membrane * 0.0
   in Membrane
33. Cluster1_PQ2: Ca_extracellular [extracellular] <=> Ca [cytosol]
   modifier: CaChC1PQ2_Membrane [Membrane]
   rate = CaChC1PQ2_Membrane * ((748.6537257155151*t+-0.3609994046142482)*(t>=0.0005753905666105943)*(t<0.0005889953366758641)) + ((814.043380115284*t+-0.39951395145967644)*(t>=0.0005890087420324798)*(t<0.0005992000742654985)) + ((932.7567851019368*t+-0.47065103556606436)*(t>=0.0005992430912477737)*(t<0.0006586372110829992)) + ((985.4220266523487*t+-0.5053382309513792)*(t>=0.0006586704837063791)*(t<0.0006970877940956834)) + ((917.0407238739207*t+-0.4576565657770243)*(t>=0.0006973405933341512)*(t<0.0007533885098025705))
   in Membrane
34. Cluster1_PQ3: Ca_extracellular [extracellular] <=> Ca [cytosol]
   modifier: CaChC1PQ3_Membrane [Membrane]
   rate = CaChC1PQ3_Membrane * ((-426.5291938694444*t+0.24850955030244543)*(t>=0.0004508270011737474)*(t<0.0004843869417204147)) + ((655.9133103861475*t+-0.2821574366883346)*(t>=0.0004923014178656208)*(t<0.0006770929150762049)) + ((986.1733758145131*t+-0.5057714279152098)*(t>=0.0006784543945723229)*(t<0.0006857308649862576)) + ((961.9126445335454*t+-0.4889851134665084)*(t>=0.0006941221393881)*(t<0.0007132245606287645))
   in Membrane
35. Cluster1_PQ4: Ca_extracellular [extracellular] <=> Ca [cytosol]
   modifier: CaChC1PQ4_Membrane [Membrane]
   rate = CaChC1PQ4_Membrane * 0.0
   in Membrane
36. Cluster1_PQ6: Ca_extracellular [extracellular] <=> Ca [cytosol]
   modifier: CaChC1PQ6_Membrane [Membrane]
   rate = CaChC1PQ6_Membrane * ((762.4038095185449*t+-0.34660370643595956)*(t>=0.0005081054653566287)*(t<0.0008435212686742149))
   in Membrane
37. Cluster1_PQ5: Ca_extracellular [extracellular] <=> Ca [cytosol]
   modifier: CaChC1PQ5_Membrane [Membrane]
   rate = CaChC1PQ5_Membrane * 0.0
   in Membrane
38. Cluster1_PQ7: Ca_extracellular [extracellular] <=> Ca [cytosol]
   modifier: CaChC1PQ7_Membrane [Membrane]
   rate = CaChC1PQ7_Membrane * 0.0
   in Membrane
39. Cluster1_N1: Ca_extracellular [extracellular] <=> Ca [cytosol]
   modifier: CaChC1N1_Membrane [Membrane]
   rate = CaChC1N1_Membrane * 0.0
   in Membrane
40. Cluster1_N5: Ca_extracellular [extracellular] <=> Ca [cytosol]
   modifier: CaChC1N5_Membrane [Membrane]
   rate = CaChC1N5_Membrane * 0.0
   in Membrane
41. Cluster1_R1: Ca_extracellular [extracellular] <=> Ca [cytosol]
   modifier: CaChC1R1_Membrane [Membrane]
   rate = CaChC1R1_Membrane * 0.0
   in Membrane
42. Cluster1_N2: Ca_extracellular [extracellular] <=> Ca [cytosol]
   modifier: CaChC1N2_Membrane [Membrane]
   rate = CaChC1N2_Membrane * ((747.2337159873388*t+-0.335719400289268)*(t>=0.0005034227068001408)*(t<0.000713990255799578))
   in Membrane
43. Cluster1_N8: Ca_extracellular [extracellular] <=> Ca [cytosol]
   modifier: CaChC1N8_Membrane [Membrane]
   rate = CaChC1N8_Membrane * 0.0
   in Membrane
44. Cluster1_N7: Ca_extracellular [extracellular] <=> Ca [cytosol]
   modifier: CaChC1N7_Membrane [Membrane]
   rate = CaChC1N7_Membrane * 0.0
   in Membrane
45. Cluster1_N4: Ca_extracellular [extracellular] <=> Ca [cytosol]
   modifier: CaChC1N4_Membrane [Membrane]
   rate = CaChC1N4_Membrane * 0.0
   in Membrane
46. Cluster1_N6: Ca_extracellular [extracellular] <=> Ca [cytosol]
   modifier: CaChC1N6_Membrane [Membrane]
   rate = CaChC1N6_Membrane * 0.0
   in Membrane
47. Cluster1_N3: Ca_extracellular [extracellular] <=> Ca [cytosol]
   modifier: CaChC1N3_Membrane [Membrane]
   rate = CaChC1N3_Membrane * 0.0
   in Membrane
48. Cluster2_N3: Ca_extracellular [extracellular] <=> Ca [cytosol]
   modifier: CaChC2N3_Membrane [Membrane]
   rate = CaChC2N3_Membrane * ((763.4764798869815*t+-0.3463981361788418)*(t>=0.0005069908941359768)*(t<0.0007192111768775269)) + ((360.7123411200815*t+-0.05557018353350898)*(t>=0.0007212329119670204)*(t<0.001154982265131973))
   in Membrane
49. Cluster2_N1: Ca_extracellular [extracellular] <=> Ca [cytosol]
   modifier: CaChC2N1_Membrane [Membrane]
   rate = CaChC2N1_Membrane * ((971.8904912181147*t+-0.4964584421004169)*(t>=0.0006333119215608702)*(t<0.0007232127623264023))
   in Membrane
50. Cluster2_N8: Ca_extracellular [extracellular] <=> Ca [cytosol]
   modifier: CaChC2N8_Membrane [Membrane]
   rate = CaChC2N8_Membrane * 0.0
   in Membrane
51. Cluster2_N7: Ca_extracellular [extracellular] <=> Ca [cytosol]
   modifier: CaChC2N7_Membrane [Membrane]
   rate = CaChC2N7_Membrane * 0.0
   in Membrane
52. Cluster2_N4: Ca_extracellular [extracellular] <=> Ca [cytosol]
   modifier: CaChC2N4_Membrane [Membrane]
   rate = CaChC2N4_Membrane * 0.0
   in Membrane
53. Cluster2_PQ7: Ca_extracellular [extracellular] <=> Ca [cytosol]
   modifier: CaChC2PQ7_Membrane [Membrane]
   rate = CaChC2PQ7_Membrane * 0.0
   in Membrane
54. Cluster2_N5: Ca_extracellular [extracellular] <=> Ca [cytosol]
   modifier: CaChC2N5_Membrane [Membrane]
   rate = CaChC2N5_Membrane * 0.0
   in Membrane
55. Cluster2_PQ5: Ca_extracellular [extracellular] <=> Ca [cytosol]
   modifier: CaChC2PQ5_Membrane [Membrane]
   rate = CaChC2PQ5_Membrane * 0.0
   in Membrane
56. Cluster2_N2: Ca_extracellular [extracellular] <=> Ca [cytosol]
   modifier: CaChC2N2_Membrane [Membrane]
   rate = CaChC2N2_Membrane * 0.0
   in Membrane
57. Cluster2_PQ2: Ca_extracellular [extracellular] <=> Ca [cytosol]
   modifier: CaChC2PQ2_Membrane [Membrane]
   rate = CaChC2PQ2_Membrane * 0.0
   in Membrane
58. Cluster2_PQ3: Ca_extracellular [extracellular] <=> Ca [cytosol]
   modifier: CaChC2PQ3_Membrane [Membrane]
   rate = CaChC2PQ3_Membrane * 0.0
   in Membrane
59. Cluster2_PQ1: Ca_extracellular [extracellular] <=> Ca [cytosol]
   modifier: CaChC2PQ1_Membrane [Membrane]
   rate = CaChC2PQ1_Membrane * ((955.2882133259898*t+-0.48437994695988673)*(t>=0.0006944828555200748)*(t<0.0007205058540971239)) + ((825.8928682878361*t+-0.39089064216741487)*(t>=0.0007230123232492798)*(t<0.0007959966311783539))
   in Membrane
60. Cluster2_PQ4: Ca_extracellular [extracellular] <=> Ca [cytosol]
   modifier: CaChC2PQ4_Membrane [Membrane]
   rate = CaChC2PQ4_Membrane * ((730.6576154065*t+-0.33182390223115776)*(t>=0.0005102744105599717)*(t<0.0006807520169760327)) + ((985.4999999999798*t+-0.5053076999999861)*(t>=0.0006832690950620571)*(t<0.0006846877377727128)) + ((982.8000000000009*t+-0.5034582000000006)*(t>=0.0006856065783556633)*(t<0.0006861868224116354))
   in Membrane
61. Cluster2_R1: Ca_extracellular [extracellular] <=> Ca [cytosol]
   modifier: CaChC2R1_Membrane [Membrane]
   rate = CaChC2R1_Membrane * 0.0
   in Membrane
62. Cluster2_PQ6: Ca_extracellular [extracellular] <=> Ca [cytosol]
   modifier: CaChC2PQ6_Membrane [Membrane]
   rate = CaChC2PQ6_Membrane * 0.0
   in Membrane
63. Cluster2_N6: Ca_extracellular [extracellular] <=> Ca [cytosol]
   modifier: CaChC2N6_Membrane [Membrane]
   rate = CaChC2N6_Membrane * ((600.7649674909526*t+-0.2508087303752823)*(t>=0.00048656891439249965)*(t<0.000661683245225717)) + ((950.3710409871477*t+-0.4821200521725287)*(t>=0.00066213685179551)*(t<0.0007464189692837911))
   in Membrane

Parameters
d = 0.005 um; N = 1e+09 1; F = 96485.3 1; Ca_rest = 0.05 uM; Charge = 7.539e-05 1; h = 0.04 um; krem = 1500 s-1; beta = 0.089 um; adjust = 1 molecules.um-2; tmax = 0.0008125 s; A0 = 234730 1; sigma = 0.0001452 s
V0 = 0.122088 um3; CaM1_initial = 100 uM; CaM2_initial = 0 uM; deltAP = 0.02 s; q1 = 0 s; q2 = 0.02 s; mem1 = 1 1; mem2 = 1 1; rd = 0.06 uM; dC1PQ1 = 0.01 um; dC1PQ3 = 0.01 um; dC1PQ6 = 0.01 um
dC1PQ4 = 0.01 um; dC1PQ5 = 0.01 um; dC1PQ7 = 0.01 um; dC1PQ2 = 0.01 um; dC1N1 = 0.01 um; dC1N5 = 0.01 um; dC1R1 = 0.01 um; dC1N2 = 0.01 um; dC1N8 = 0.01 um; dC1N7 = 0.01 um; dC1N4 = 0.01 um; dC1N6 = 0.01 um
dC1N3 = 0.01 um; dC2N3 = 0.01 um; dC2N1 = 0.01 um; dC2N8 = 0.01 um; dC2N7 = 0.01 um; dC2N4 = 0.01 um; dC2PQ7 = 0.01 um; dC2N5 = 0.01 um; dC2PQ5 = 0.01 um; dC2N2 = 0.01 um; dC2PQ2 = 0.01 um; dC2PQ3 = 0.01 um
dC2PQ1 = 0.01 um; dC2PQ4 = 0.01 um; dC2R1 = 0.01 um; dC2PQ6 = 0.01 um; dC2N6 = 0.01 um; xC1N1 = 0.00208088 um; xC1N2 = 0.00362181 um; xC1N3 = -0.00932474 um; xC1N4 = -0.00676298 um; xC1N5 = -0.011833 um; xC1N6 = 0.0137256 um; xC1N7 = 0.00568029 um
xC1N8 = -0.00506759 um; yC1N1 = 0.094136 um; yC1N2 = 0.0980717 um; yC1N3 = 0.0766506 um; yC1N4 = 0.102249 um; yC1N5 = 0.0968158 um; yC1N6 = 0.0759337 um; yC1N7 = 0.0929319 um; yC1N8 = 0.0975256 um; yC1R1 = 0.0993154 um; xC1R1 = -0.00670721 um; xC2R1 = 0.00508277 um
yC2R1 = -0.0973985 um; xC2N1 = 0.00341702 um; xC2N2 = 0.000884848 um; xC2N3 = 0.00699884 um; xC2N4 = -0.00319059 um; xC2N5 = 0.014866 um; xC2N6 = 0.00815286 um; xC2N7 = -0.00977744 um; xC2N8 = 0.00666749 um; yC2N1 = -0.113696 um; yC2N2 = -0.0746339 um; yC2N3 = -0.0935694 um
yC2N4 = -0.0957515 um; yC2N5 = -0.100142 um; yC2N6 = -0.105684 um; yC2N7 = -0.112706 um; yC2N8 = -0.103003 um; xC2PQ1 = -0.00693024 um; xC2PQ2 = 0.00789927 um; xC2PQ3 = 0.00672606 um; xC2PQ4 = 0.0103191 um; xC2PQ5 = 0.00829563 um; xC2PQ6 = -0.00608069 um; xC2PQ7 = -0.00534515 um
yC2PQ1 = -0.0977788 um; yC2PQ2 = -0.125588 um; yC2PQ3 = -0.114655 um; yC2PQ4 = -0.116978 um; yC2PQ5 = -0.107287 um; yC2PQ6 = -0.100172 um; yC2PQ7 = -0.101285 um; xC1PQ1 = 0.0118858 um; xC1PQ2 = -0.00342542 um; xC1PQ3 = -0.0177158 um; xC1PQ4 = -0.00202249 um; xC1PQ5 = -0.00840887 um
xC1PQ6 = -0.00249579 um; xC1PQ7 = -0.0160303 um; yC1PQ1 = 0.108487 um; yC1PQ2 = 0.0960076 um; yC1PQ3 = 0.119008 um; yC1PQ4 = 0.0962889 um; yC1PQ5 = 0.0923121 um; yC1PQ6 = 0.0991813 um; yC1PQ7 = 0.12123 um